iYL1228: genome-scale metabolic model of Klebsiella pneumoniae subsp. pneumoniae MGH 78578
A model in the BiGG Models knowledgebase.

The model has 2262 reactions, 1658 metabolites and 1229 genes. Metabolites by compartment: cytosol 971, periplasm 398, extracellular space 289.

Subsystems (reactions, genes):
- Extracellular exchange: 289, 0
- Transport, Outer Membrane Porin: 240, 6
- Glycerophospholipid Metabolism: 218, 21
- Tranpsort, Inner Membrane: 157, 139
- Cofactor and Prosthetic Group Biosynthesis: 151, 139
- Alternate Carbon Metabolism: 143, 128
- Cell Envelope Biosynthesis: 128, 44
- Nucleotide Salvage Pathway: 121, 60
- Transport, Inner Membrane: 93, 101
- Inorganic Ion Transport and Metabolism: 64, 63
- Lipopolysaccharide Biosynthesis / Recycling: 43, 30
- Membrane Lipid Metabolism: 41, 16
- Oxidative Phosphorylation: 38, 76
- Arginine and Proline Metabolism: 36, 42
- Murein Recycling: 33, 27
- Transport, Outer Membrane: 32, 21
- Purine and Pyrimidine Biosynthesis: 24, 22
- tRNA charging: 22, 23
- Glycolysis/Gluconeogenesis: 22, 32
- Tyrosine, Tryptophan, and Phenylalanine Metabolism: 21, 24
- Methionine Metabolism: 21, 20
- Exchange: 20, 7
- Transport: 20, 9
- Unassigned: 20, 28
- Valine, Leucine, and Isoleucine Metabolism: 18, 21
- Threonine and Lysine Metabolism: 17, 20
- Fatty Acid  Biosynthesis: 15, 3
- Histidine Metabolism: 15, 14
- Vitamin B12 Metabolism: 14, 13
- Citric Acid Cycle: 13, 21
- Glycine and Serine Metabolism: 13, 12
- Cysteine Metabolism: 12, 23
- Pyruvate Metabolism: 10, 26
- Tyrosine metabolism: 10, 11
- Pentose Phosphate Pathway: 10, 12
- Murein Biosynthesis: 10, 9
- Benzoate degradation: 8, 13
- Alanine and Aspartate Metabolism: 8, 10
- Anaplerotic Reactions: 8, 9
- Nitrogen Metabolism: 6, 4
- Inositol Metabolism: 6, 7
- Pentose and Glucuronate Interconversions: 6, 6
- Purine Metabolism: 6, 9
- Folate Metabolism: 6, 8
- Starch and Sucrose Metabolism: 5, 9
- Methylglyoxal Metabolism: 5, 8
- Lysine Metabolism: 5, 5
- Glutamate Metabolism: 5, 7
- Butanoate Metabolism: 4, 2
- Biomass and maintenance functions: 3, 1
- Glycine, Serine and threonine metabolism: 3, 1
- Phenylalanine Metabolism: 3, 10
- Glycerolipid Metabolism: 2, 7
- Tranport: 2, 1
- Glyoxylate Metabolism: 2, 2
- Glycerolipid metabolism: 2, 1
- Intracellular source/sink: 2, 0
- Amino acid, ala: 1, 0
- Tranport, Inner Membrane: 1, 1
- Alanine Aspartate Metabolism: 1, 1
- Transport, Extracellular: 1, 1
- Glutamate metabolism: 1, 2
- Purine Metabolism, Transport: 1, 1
- Riboflavin Metabolism: 1, 1
- Nucleotide Metabolism: 1, 0
- Thiamine Metabolism: 1, 1
- Tryptophan metabolism: 1, 2
- Urea Cycle: 1, 3

Biomass reaction Biomass: 0.007 ADP-L-glycero-D-manno-heptose [cytosol] + 0.621 L-Alanine [cytosol] + 0.306 L-Arginine [cytosol] + 0.204 L-Asparagine [cytosol] + 0.31 L-Aspartate [cytosol] + 71.785 ATP C10H12N5O13P3 [cytosol] + 0.0013 Cardiolipin (tetrahexadecanoyl, n-C16:0) [periplasm] + 0.0004 Cardiolipin (tetrahexadec-9-enoyl, n-C16:1) [periplasm] + 0.0002 Cardiolipin (tetraoctadec-11-enoyl, n-C18:1) [periplasm] + 0.117 CTP C9H12N3O14P3 [cytosol] + 0.078 L-Cysteine [cytosol] + 0.017 DATP C10H12N5O12P3 [cytosol] + 0.022 DCTP C9H12N3O13P3 [cytosol] + 0.022 DGTP C10H12N5O13P3 [cytosol] + 0.142 DTDP-L-rhamnose [cytosol] + 0.017 DTTP C10H13N2O14P3 [cytosol] + 0.011 D-Glucosamine 6-phosphate [cytosol] + 0.251 L-Glutamine [cytosol] + 0.304 L-Glutamate [cytosol] + 0.539 Glycine [cytosol] + 0.124 GTP C10H12N5O14P3 [cytosol] + 66.5191 H2O [cytosol] + 0.089 L-Histidine [cytosol] + 0.199 L-Isoleucine [cytosol] + 0.005 3-Deoxy-D-manno-2-octulosonate [cytosol] + 0.383 L-Leucine [cytosol] + 0.0204 2,3,2'3'-Tetrakis(beta-hydroxymyristoyl)-D-glucosaminyl-1,6-beta-D-glucosamine 1,4'-bisphosphate [cytosol] + 0.239 L-Lysine [cytosol] + 0.053 D-Mannose 1-phosphate [cytosol] + 0.095 L-Methionine [cytosol] + 0.011 Two disacharide linked murein units, pentapeptide crosslinked tetrapeptide (A2pm->D-ala) (middle of chain) [periplasm] + 0.01148 Phosphatidylethanolamine (dihexadecanoyl, n-C16:0) [cytosol] + 0.02952 Phosphatidylethanolamine (dihexadecanoyl, n-C16:0) [periplasm] + 0.00364 Phosphatidylethanolamine (dihexadec-9enoyl, n-C16:1) [cytosol] + 0.00936 Phosphatidylethanolamine (dihexadec-9enoyl, n-C16:1) [periplasm] + 0.00224 Phosphatidylethanolamine (dioctadec-11-enoyl, n-C18:1) [cytosol] + 0.00576 Phosphatidylethanolamine (dioctadec-11-enoyl, n-C18:1) [periplasm] + 0.001185 Phosphatidylglycerol (dihexadecanoyl, n-C16:0) [cytosol] + 0.001015 Phosphatidylglycerol (dihexadecanoyl, n-C16:0) [periplasm] + 0.000377 Phosphatidylglycerol (dihexadec-9-enoyl, n-C16:1) [cytosol] + 0.000323 Phosphatidylglycerol (dihexadec-9-enoyl, n-C16:1) [periplasm] + 0.000215 Phosphatidylglycerol (dioctadec-11-enoyl, n-C18:1) [cytosol] + 0.000185 Phosphatidylglycerol (dioctadec-11-enoyl, n-C18:1) [periplasm] + 0.211 L-Phenylalanine [cytosol] + 0.191 L-Proline [cytosol] + 0.444 L-Serine [cytosol] + 0.265 L-Threonine [cytosol] + 0.066 L-Tryptophan [cytosol] + 0.0408 Tetradecanoate (n-C14:0) [cytosol] + 0.066 L-Tyrosine [cytosol] + 0.003 UDPglucose [cytosol] + 0.076 UDPgalactose [cytosol] + 0.001 UDPgalacturonate [cytosol] + 0.107 UTP C9H11N2O15P3 [cytosol] + 0.319 L-Valine [cytosol] => 71.7 ADP C10H12N5O10P2 [cytosol] + 71.7 H+ [cytosol] + 71.7 Phosphate [cytosol] + 0.51169 Diphosphate [cytosol]